Organism: Homo sapiens
Source: CORUM
Cell line: human neuroblastoma cells, BE(2)-C cells
Purification: coimmunoprecipitation; western blot; flag tag
Reference: PMID 23801752

Subunits (3):
- HDAC10 (histone deacetylase 10): Polyamine deacetylase HDAC10
- HSPA1A (heat shock protein family A (Hsp70) member 1A): Heat shock 70 kDa protein 1A
- HSPA8 (heat shock protein family A (Hsp70) member 8): Heat shock cognate 71 kDa protein

Complex: HDAC10-HSPA1A-HSPA8 complex
HDAC10 promotes autophagy-mediated survival in neuroblastoma cells. HDAC10 depletion in neuroblastoma cells interrupted autophagic flux and induced accumulation of autophagosomes, lysosomes, and p62/sequestosome 1. HDAC10 protects cancer cells from cytotoxic agents by mediating autophagy. Enforced HDAC10 expression protected neuroblastoma cells against doxorubicin treatment through interaction with heat shock protein 70 family proteins, causing their deacetylation (PMID: 23801752).
Synonyms: HDAC10-HSC70-HSP70 complex
Functions: histone deacetylase activity; positive regulation of autophagy; heat shock protein binding; histone deacetylase binding
Drugs: Treatment with the HDAC10-selective inhibitors bufexamac and tubastatin A, as well as broad-spectrum inhibitor trichostatin A (TSA), reduced the amount of Hsc70/Hsp70 interacting with HDAC10 (PMID: 23801752).
